Organism: Homo sapiens

Regulation collected from pathway and interaction resources:
- AKT1 (RAC-alpha serine/threonine-protein kinase) inhibits [this gene product] [ELM, HPRD, HPRD-phos, NetworKIN, PhosphoPoint, PhosphoSite, Reactome, SIGNOR, SPIKE, iPTMnet, phosphoELM; PMID 11274386, 18669648, 16223362, 17570479, 25581517, 26155943, 16713569]
- RPS6KA3 (Ribosomal protein S6 kinase alpha-3) acts on [this gene product] [HPRD, HPRD-phos, NetworKIN, PhosphoPoint, PhosphoSite, REACH, SIGNOR, iPTMnet, phosphoELM; PMID 11274386, 18669648, 16223362, 17570479, 25446259]
- RXRA (Retinoic acid receptor RXR-alpha) activates [this gene product] [HINT, Lit-BM-17, SignaLink3, Wang; PMID 14980220, 7705655, 17761950, 10772826, 23331499]
- EP300 (Histone acetyltransferase p300) activates [this gene product] [BioGRID, Cui2007, HINT, HPRD, Lit-BM-17, SPIKE, Wang; PMID 20438716, 12082103, 21988832, 16713569]
- CTNNB1 (Catenin beta-1) activates [this gene product] [SignaLink3; PMID 21362399, 21986938, 23331499]
- MAPK8 (Mitogen-activated protein kinase 8) inhibits [this gene product] [BioGRID, HINT, PhosphoSite, SIGNOR, iPTMnet; PMID 17023523, 14612408, 22002310]
- NR3C1 (Glucocorticoid receptor) activates [this gene product] [SignaLink3; PMID 15591535, 21900206, 23331499]
- RPS6KA1 (Ribosomal protein S6 kinase alpha-1) activates [this gene product] [HPRD, HPRD-phos, PhosphoPoint, PhosphoSite, Wang, iPTMnet, phosphoELM; PMID 11274386, 18669648, 16223362]
- RPS6KA5 (Ribosomal protein S6 kinase alpha-5) acts on [this gene product] [HPRD, HPRD-phos, PhosphoPoint, PhosphoSite, SIGNOR, iPTMnet, phosphoELM; PMID 11274386, 18669648, 16223362]
- NR0B1 (Nuclear receptor subfamily 0 group B member 1) activates [this gene product] [SignaLink3; PMID 15155786, 23331499]
- NR4A2 (Nuclear receptor subfamily 4 group A member 2) activates [this gene product] [SignaLink3; PMID 12529383, 23331499]
- NR4A3 (Nuclear receptor subfamily 4 group A member 3) activates [this gene product] [SignaLink3; PMID 12529383, 23331499]
- RARA (Retinoic acid receptor alpha) activates [this gene product] [SignaLink3; PMID 10772826, 23331499]
- RPS6KA6 (Ribosomal protein S6 kinase alpha-6) acts on [this gene product] [HPRD, PhosphoPoint, SPIKE; PMID 16169070, 16713569]
- CSNK2A1 (Casein kinase II subunit alpha) acts on [this gene product] [PhosphoSite, iPTMnet; PMID 22789442]
- GADD45GIP1 (Large ribosomal subunit protein mL64) inhibits [this gene product] [HPRD, SPIKE, Wang; PMID 15459248]
- MAPK1 (Mitogen-activated protein kinase 1) activates (majority of sources) or inhibits [this gene product] [HPRD, HPRD-phos, KEGG, PhosphoPoint, PhosphoSite, SIGNOR, SPIKE, iPTMnet; PMID 11883936]
- MAPK7 (Mitogen-activated protein kinase 7) activates [this gene product] [KEGG, SPIKE, Wang; PMID 18429814]
- MYC (Myc proto-oncogene protein) inhibits [this gene product] [SPIKE; PMID 17093053]
- RPS6KA2 (Ribosomal protein S6 kinase alpha-2) inhibits [this gene product] [SIGNOR; PMID 11883936]
- TRIM13 (E3 ubiquitin-protein ligase TRIM13) inhibits [this gene product] [BioGRID, SIGNOR; PMID 30224829]
- Signalling regulators without a cited paper, each inhibits [this gene product]: AKT3 [KEGG, Reactome]; HDAC9 [Wang]
- Signalling regulators without a cited paper, each activates [this gene product]: CREBBP, IGFBP3, MAP3K1, MEF2D, NFATC1, NFATC2 [Wang]; EPHB2, PRKACA [KEGG]
- Signalling regulators without a cited paper, each acts on [this gene product]: PDK1 [HPRD, PhosphoSite, phosphoELM]
- FOSB+JUN complex induces transcription of [this gene product] [ExTRI, GEREDB, NTNU.Curated; PMID 10567637, 10772826, 11719525, 16264271, 18163434, 19751824, 20847229, 7969116, 8713950]
- FOSB+JUNB complex induces transcription of [this gene product] [ExTRI, GEREDB, NTNU.Curated; PMID 10567637, 10772826, 11719525, 16264271, 18163434, 19751824, 20847229, 7969116, 8713950]
- FOSB+JUND complex induces transcription of [this gene product] [ExTRI, GEREDB, NTNU.Curated; PMID 10567637, 10772826, 11719525, 16264271, 18163434, 19751824, 20847229, 7969116, 8713950]
- FOSL1+JUN complex induces transcription of [this gene product] [ExTRI, GEREDB, NTNU.Curated; PMID 10567637, 10772826, 11719525, 16264271, 18163434, 19751824, 20847229, 7969116, 8713950]
- FOSL1+JUNB complex induces transcription of [this gene product] [ExTRI, GEREDB, NTNU.Curated; PMID 10567637, 10772826, 11719525, 16264271, 18163434, 19751824, 20847229, 7969116, 8713950]
- FOSL1+JUND complex induces transcription of [this gene product] [ExTRI, GEREDB, NTNU.Curated; PMID 10567637, 10772826, 11719525, 16264271, 18163434, 19751824, 20847229, 7969116, 8713950]
- FOSL2+JUN complex induces transcription of [this gene product] [ExTRI, GEREDB, NTNU.Curated; PMID 10567637, 10772826, 11719525, 16264271, 18163434, 19751824, 20847229, 7969116, 8713950]
- FOSL2+JUNB complex induces transcription of [this gene product] [ExTRI, GEREDB, NTNU.Curated; PMID 10567637, 10772826, 11719525, 16264271, 18163434, 19751824, 20847229, 7969116, 8713950]
- FOSL2+JUND complex induces transcription of [this gene product] [ExTRI, GEREDB, NTNU.Curated; PMID 10567637, 10772826, 11719525, 16264271, 18163434, 19751824, 20847229, 7969116, 8713950]
- FOS+JUN complex induces transcription of [this gene product] [ExTRI, GEREDB, NTNU.Curated; PMID 10567637, 10772826, 11719525, 16264271, 18163434, 19751824, 20847229, 7969116, 8713950]
- FOS+JUNB complex induces transcription of [this gene product] [ExTRI, GEREDB, NTNU.Curated; PMID 10567637, 10772826, 11719525, 16264271, 18163434, 19751824, 20847229, 7969116, 8713950]
- FOS+JUND complex induces transcription of [this gene product] [ExTRI, GEREDB, NTNU.Curated; PMID 10567637, 10772826, 11719525, 16264271, 18163434, 19751824, 20847229, 7969116, 8713950]
- JUN complex induces transcription of [this gene product] [ExTRI, GEREDB, NTNU.Curated; PMID 10567637, 10772826, 11719525, 16264271, 18163434, 19751824, 20847229, 7969116, 8713950]
- JUNB complex induces transcription of [this gene product] [ExTRI, GEREDB, NTNU.Curated; PMID 10567637, 10772826, 11719525, 16264271, 18163434, 19751824, 20847229, 7969116, 8713950]
- JUNB+JUND complex induces transcription of [this gene product] [ExTRI, GEREDB, NTNU.Curated; PMID 10567637, 10772826, 11719525, 16264271, 18163434, 19751824, 20847229, 7969116, 8713950]
- JUND complex induces transcription of [this gene product] [ExTRI, GEREDB, NTNU.Curated; PMID 10567637, 10772826, 11719525, 16264271, 18163434, 19751824, 20847229, 7969116, 8713950]
- JUN+JUNB complex induces transcription of [this gene product] [ExTRI, GEREDB, NTNU.Curated; PMID 10567637, 10772826, 11719525, 16264271, 18163434, 19751824, 20847229, 7969116, 8713950]
- JUN+JUND complex induces transcription of [this gene product] [ExTRI, GEREDB, NTNU.Curated; PMID 10567637, 10772826, 11719525, 16264271, 18163434, 19751824, 20847229, 7969116, 8713950]
- JUN (Transcription factor Jun) induces transcription of [this gene product] [ExTRI, GEREDB, NTNU.Curated; PMID 10567637, 10772826, 16264271, 18163434, 19751824, 20847229, 7969116, 8413214]
- MEF2A (Myocyte-specific enhancer factor 2A) induces transcription of [this gene product] [ExTRI, NTNU.Curated; PMID 10531067, 10933397, 10944115, 11046135, 11385620, 23536182]
- JUND (Transcription factor JunD) induces transcription of [this gene product] [ExTRI, NTNU.Curated; PMID 10567637, 11719525, 16264271, 7969116]
- FOS (Protein c-Fos) induces transcription of [this gene product] [ARACNe-GTEx, ExTRI, GEREDB, NTNU.Curated, PAZAR, DoRothEA confidence D; PMID 20847229, 7969116, 8713950]
- NFKB1 complex induces transcription of [this gene product] [DoRothEA-A, ExTRI, HTRI, NTNU.Curated; PMID 15964844, 18996961, 20018891]
- NFKB1+NFKB2 complex induces transcription of [this gene product] [DoRothEA-A, ExTRI, HTRI, NTNU.Curated; PMID 15964844, 18996961, 20018891]
- NFKB1+REL complex induces transcription of [this gene product] [DoRothEA-A, ExTRI, HTRI, NTNU.Curated; PMID 15964844, 18996961, 20018891]
- NFKB1+RELA complex induces transcription of [this gene product] [DoRothEA-A, ExTRI, HTRI, NTNU.Curated; PMID 15964844, 18996961, 20018891]
- NFKB1+RELB complex induces transcription of [this gene product] [DoRothEA-A, ExTRI, HTRI, NTNU.Curated; PMID 15964844, 18996961, 20018891]
- NFKB2 complex induces transcription of [this gene product] [DoRothEA-A, ExTRI, HTRI, NTNU.Curated; PMID 15964844, 18996961, 20018891]
- NFKB2+REL complex induces transcription of [this gene product] [DoRothEA-A, ExTRI, HTRI, NTNU.Curated; PMID 15964844, 18996961, 20018891]
- NFKB2+RELA complex induces transcription of [this gene product] [DoRothEA-A, ExTRI, HTRI, NTNU.Curated; PMID 15964844, 18996961, 20018891]
- NFKB2+RELB complex induces transcription of [this gene product] [DoRothEA-A, ExTRI, HTRI, NTNU.Curated; PMID 15964844, 18996961, 20018891]
- REL complex induces transcription of [this gene product] [DoRothEA-A, ExTRI, HTRI, NTNU.Curated; PMID 15964844, 18996961, 20018891]
- RELA complex induces transcription of [this gene product] [DoRothEA-A, ExTRI, HTRI, NTNU.Curated; PMID 15964844, 18996961, 20018891]
- RELA+RELB complex induces transcription of [this gene product] [DoRothEA-A, ExTRI, HTRI, NTNU.Curated; PMID 15964844, 18996961, 20018891]
- RELB complex induces transcription of [this gene product] [DoRothEA-A, ExTRI, HTRI, NTNU.Curated; PMID 15964844, 18996961, 20018891]
- REL+RELA complex induces transcription of [this gene product] [DoRothEA-A, ExTRI, HTRI, NTNU.Curated; PMID 15964844, 18996961, 20018891]
- REL+RELB complex induces transcription of [this gene product] [DoRothEA-A, ExTRI, HTRI, NTNU.Curated; PMID 15964844, 18996961, 20018891]
- ELK1 (ETS domain-containing protein Elk-1) induces transcription of [this gene product] [DoRothEA-reviews, GOA, ReMap, DoRothEA confidence A; PMID 31146003, 19687146]
- CEBPB (CCAAT/enhancer-binding protein beta) induces transcription of [this gene product] [ExTRI, NTNU.Curated; PMID 18996961]
- CTNNB1 (Catenin beta-1) induces transcription of [this gene product] [TFactS; PMID 12153396]
- EGR1 (Early growth response protein 1) induces transcription of [this gene product] [ARACNe-GTEx, ExTRI, NTNU.Curated, PAZAR, ReMap, DoRothEA confidence B; PMID 8413214]
- ESR1 (Estrogen receptor) represses transcription of [this gene product] [ExTRI, NTNU.Curated, PAZAR, DoRothEA confidence D; PMID 22683664]
- ETS1 (Protein C-ets-1) induces transcription of [this gene product] [GOA, PAZAR, ReMap, DoRothEA confidence B; PMID 31146003]
- FLI1 (Friend leukemia integration 1 transcription factor) induces transcription of [this gene product] [GOA, ReMap, DoRothEA confidence D; PMID 31146003]
- HDAC7 (Histone deacetylase 7) represses transcription of [this gene product] [TRRUST; PMID 15623513]
- HIF1A (Hypoxia-inducible factor 1-alpha) induces transcription of [this gene product] [ExTRI, FANTOM4, RegNetwork, TFactS, TRED, TRRUST, DoRothEA confidence A; PMID 14729605]
- MEF2C (Myocyte-specific enhancer factor 2C) represses transcription of [this gene product] [GEREDB, HOCOMOCO, JASPAR, ReMap, TRRUST, DoRothEA confidence A; PMID 18079734]
- MEF2D (Myocyte-specific enhancer factor 2D) represses transcription of [this gene product] [ExTRI, NTNU.Curated; PMID 15171250]
- NFKB1 (Nuclear factor NF-kappa-B p105 subunit) induces transcription of [this gene product] [ExTRI, NTNU.Curated, ReMap, DoRothEA confidence D; PMID 18996961]
- NR0B2 (Nuclear receptor subfamily 0 group B member 2) induces transcription of [this gene product] [ExTRI, NTNU.Curated; PMID 15625237]
- NR3C1 (Glucocorticoid receptor) represses transcription of [this gene product] [ENCODE-proximal, SIGNOR; PMID 15591535]
- PML (Protein PML) represses transcription of [this gene product] [TRRUST; PMID 12032831]
- RARA (Retinoic acid receptor alpha) represses transcription of [this gene product] [GEREDB, ReMap, SIGNOR, DoRothEA confidence D; PMID 10772826]
- RELA (Transcription factor p65) induces transcription of [this gene product] [DoRothEA-A, HTRI, HTRIdb, RegNetwork, TRED, DoRothEA confidence A; PMID 20018891]
- SP1 (Transcription factor Sp1) induces transcription of [this gene product] [HOCOMOCO, ReMap, TRRUST, DoRothEA confidence B; PMID 8961265]
- SPI1 (Transcription factor PU.1) induces transcription of [this gene product] [GOA; PMID 31146003]
- SRF (Serum response factor) induces transcription of [this gene product] [ENCODE-proximal, ExTRI, JASPAR, NTNU.Curated, ReMap, DoRothEA confidence C; PMID 10772826]
- Small molecules without a cited paper, each acts on [this gene product]: 36462, 444795 [CancerDrugsDB]
- Phosphorylation at Ser95 by MAPK8 [PhosphoSite, SIGNOR; PMID 17023523]
- Phosphorylation at Ser108 by MAPK8 [PhosphoSite]
- Phosphorylation at Thr143 by MAPK1 [HPRD, KEA, SIGNOR; PMID 11883936]
- Phosphorylation at Ser152 by CSNK2A1 [PhosphoSite]
- Phosphorylation at Thr156 by MAPK1 [HPRD, PhosphoSite]
- Phosphorylation at Ser351 by RPS6KA3 [HPRD, KEA, REACH, SIGNOR; PMID 11274386, 18669648, 16223362, 17570479, 25446259]; AKT1 [HPRD, KEA, PhosphoSite, Reactome, SIGNOR; PMID 11274386, 18669648, 16223362, 17570479]; RPS6KA5 [HPRD, KEA, SIGNOR; PMID 11274386, 18669648, 16223362]; RPS6KA1 [HPRD, KEA; PMID 11274386, 18669648, 16223362]; RPS6KA2 [SIGNOR; PMID 11883936]
- Phosphorylation at Ser364 by AKT1 [HPRD, PhosphoSite, phosphoELM]; RPS6KA5 [HPRD, PhosphoSite, phosphoELM]; RPS6KA3 [HPRD, PhosphoSite, phosphoELM]; RPS6KA1 [HPRD, PhosphoSite, phosphoELM]; PDK1 [HPRD, PhosphoSite, phosphoELM]
- Phosphorylation at Ser431 by MAPK1 [PhosphoSite]
- Phosphorylation at Ser444 by MAPK1 [PhosphoSite]
- Binding partners, no direction known: ARHGEF10L [HPRD, SPIKE; PMID 16169070, 17145710]; ATXN1 [HPRD, SPIKE; PMID 16713569]; BCL2A1 [HPRD, SPIKE; PMID 18835031]; CPN1 [KEGG]; CPN2 [KEGG]; CYP11B1 [KEGG]; FXYD3 [HPRD, SPIKE; PMID 16169070, 16713569]; GK [InnateDB, Lit-BM-17; PMID 21988832]; KAT2B [HPRD, SPIKE; PMID 12082103, 16713569]; LCT [KEGG]; MAPK14 [DIP, IntAct; PMID 25822914]; MED1 [HPRD, SPIKE; PMID 12082103, 16713569]; NCEH1 [KEGG]; NCOA1 [HPRD, SPIKE; PMID 12082103, 16713569]; NCOA3 [HPRD, SPIKE; PMID 12082103, 16713569]; NCOR2 [HPRD, Lit-BM-17, SPIKE; PMID 11559707, 16002533, 16713569]; [this gene product] [HINT, HPRD; PMID 22983157, 24316735, 25822914, 26235054, 31822342, 33087562, 38232685, 12082103]; PML [HPRD, SPIKE; PMID 12032831, 16713569]; RXRG [HPRD, SPIKE, Wang; PMID 12082103, 16713569]; STAT3 [InnateDB, Lit-BM-17; PMID 21988832]

Intercellular roles and location: intracellular, transmembrane
NetPath pathways: Corticotropin-releasing hormone (CRH); T Cell Receptor (TCR)
SignaLink pathways: Nuclear hormone receptor

Target: NR4A1
Identifier: P22736
Protein name: Nuclear receptor subfamily 4immunitygroup A member 1